Curated chemical-gene interactions, Comparative Toxicogenomics Database
Organism: Cavia porcellus

The compound results in decreased activity of protein:
- CAT, CRYZ (PMID 19778223)

Interactions in context:
- the compound promotes the reaction [oxalyldiaminopropionic acid results in decreased activity of CAT protein] (PMID 19778223)
- oxalyldiaminopropionic acid promotes the reaction [the compound results in decreased activity of CAT protein] (PMID 19778223)
- [oxalyldiaminopropionic acid co-treated with the compound] results in decreased activity of CRYZ protein (PMID 19778223)

Effects on cell and tissue processes:
- [oxalyldiaminopropionic acid co-treated with the compound] results in decreased ATP-dependent activity, in Brain (PMID 19778223)
- [oxalyldiaminopropionic acid co-treated with the compound] affects glutathione metabolic process, in Brain (PMID 19778223)
- [[oxalyldiaminopropionic acid co-treated with the compound] affects glutathione metabolic process] which results in decreased abundance of Glutathione, in Brain (PMID 19778223)
- the compound promotes the reaction [oxalyldiaminopropionic acid results in increased glutathione peroxidase activity], in Brain (PMID 19778223)
- the compound results in increased glutathione peroxidase activity, in Brain (PMID 19778223)
- oxalyldiaminopropionic acid promotes the reaction [the compound results in increased glutathione peroxidase activity], in Brain (PMID 19778223)
- the compound results in decreased glutathione transferase activity, in Brain (PMID 19778223)
- [oxalyldiaminopropionic acid co-treated with the compound] results in decreased glutathione transferase activity, in Brain (PMID 19778223)
- [oxalyldiaminopropionic acid co-treated with the compound] results in increased lipid oxidation, in Brain (PMID 19778223)
- [[oxalyldiaminopropionic acid co-treated with the compound] results in increased lipid oxidation] which results in increased abundance of Lipid Peroxides, in Brain (PMID 19778223)
- the compound results in decreased nucleotidase activity, in Brain (PMID 19778223)
- [oxalyldiaminopropionic acid co-treated with the compound] results in decreased nucleotidase activity, in Brain (PMID 19778223)
- the compound results in decreased oxidoreductase activity, acting on paired donors, with incorporation or reduction of molecular oxygen, reduced flavin or flavoprotein as one donor, and incorporation of one atom of oxygen, in Brain (PMID 19778223)
- [oxalyldiaminopropionic acid co-treated with the compound] results in decreased oxidoreductase activity, acting on paired donors, with incorporation or reduction of molecular oxygen, reduced flavin or flavoprotein as one donor, and incorporation of one atom of oxygen, in Brain (PMID 19778223)
- [the compound co-treated with oxalyldiaminopropionic acid] results in increased transport across blood-brain barrier, in Brain (PMID 19778223)
- [[the compound co-treated with oxalyldiaminopropionic acid] results in increased transport across blood-brain barrier] which results in increased transport of Fluorescein, in Brain (PMID 19778223)
- the compound results in increased transport across blood-brain barrier, in Brain (PMID 19778223)
- [the compound results in increased transport across blood-brain barrier] which results in increased transport of Fluorescein, in Brain (PMID 19778223)

Compound: manganese chloride (MeSH C025340)
